Organism: Homo sapiens

Regulation collected from pathway and interaction resources:
1. Binding partners, no direction known: UNC119 [HPRD, SPIKE; PMID 16169070]

Intercellular roles and location: intracellular, transmembrane

Target: CYB561D2
Identifier: O14569
Protein name: Transmembrane reductase CYB561D2